Automatic matches of the figure's words to Homo sapiens gene names (unchecked): BRCA1, H2AX, ATM

Caption: A proposed scheme for BRCA1 and γ-H2AX-dependent DNA repair in neurons under normal conditions and in HD. The phosphorylation status of BRCA1 is imbalanced in normal versus HD striatal cells and the BRCA1-dependent spatiotemporal dynamics of γ-H2AX is impaired in HD cells. Consequently, BRCA1and γ-H2AX-dependent DNA repair pathway is dysfunctional and DNA damage is exacerbated in HD cells.
Paper: Deregulation of BRCA1 leads to impaired spatiotemporal dynamics of γ-H2AX and DNA damage responses in Huntington’s disease. Gye Sun Jeon, et al. Mol Neurobiol. ;45(3):550-563. PMC4642996, F7
Pathway figure: A proposed scheme for BRCA1 and Gamma-H2AX-dependent DNA repair in neurons under normal conditions and in HD
